MNXR173801: neryl-diphosphate diphosphate-lyase [cyclizing; beta-phellandrene-forming]

Reaction: diphosphate (MNXM11) + (-)-beta-phellandrene (MNXM1371159) = neryl diphosphate (MNXM1580)
Mass and charge balanced.
EC numbers: 4.2.3.51 (beta-phellandrene synthase (neryl-diphosphate-cyclizing))

The same reaction in each source database:
- ModelSEED rxn16533 (neryl-diphosphate diphosphate-lyase [cyclizing; beta-phellandrene-forming]; R09687; beta-phellandrene-forming]; neryl-diphosphate diphosphate-lyase [cyclizing): Neryl diphosphate = PPi + H+ + (-)-beta-Phellandrene
